Curated chemical-gene interactions, Comparative Toxicogenomics Database
Organism: Danio rerio

Effects on cell and tissue processes:
- the compound inhibits the reaction [Prednisone results in decreased bone mineralization], in Embryo, Nonmammalian, Spine (PMID 30217005)

Compound: Etidronic Acid (MeSH D012968)
